Type: synthetic organic

Targets:
1. Nav1.7 [SCN9A] (channel blocker; pIC50 5.2; human; At resting state; PMID 38776832)
2. Nav1.8 [SCN10A] (channel blocker; pIC50 4.9; human; AT resting state; PMID 38776832)
3. Nav1.9 [SCN11A] (channel blocker; pIC50 5.2; human; At resting state; PMID 38776832)

Ligand: ANP-230